Organism: Escherichia coli O1:K1 / APEC

Sub-pathway: pyridoxal 5'-phosphate from pyridoxal
Step 1 of 1: Pyridoxine/pyridoxal/pyridoxamine kinase, gene pdxK (Ecok1_23310), UniProt A1ADT5, EC 2.7.1.35
  pyridoxal + ATP = pyridoxal 5'-phosphate + ADP + H(+) [RHEA:10224]
  pyridoxine + ATP = pyridoxine 5'-phosphate + ADP + H(+) [RHEA:25108]
  pyridoxamine + ATP = pyridoxamine 5'-phosphate + ADP + H(+) [RHEA:25104]
  Cofactors: Mg(2+)
  Evidence for the pathway: by sequence model

Sub-pathway: pyridoxamine 5'-phosphate from pyridoxamine
Step 1 of 1: Pyridoxine/pyridoxal/pyridoxamine kinase, gene pdxK (Ecok1_23310), UniProt A1ADT5, EC 2.7.1.35
  pyridoxal + ATP = pyridoxal 5'-phosphate + ADP + H(+) [RHEA:10224]
  pyridoxine + ATP = pyridoxine 5'-phosphate + ADP + H(+) [RHEA:25108]
  pyridoxamine + ATP = pyridoxamine 5'-phosphate + ADP + H(+) [RHEA:25104]
  Cofactors: Mg(2+)
  Evidence for the pathway: by sequence model

Sub-pathway: pyridoxal 5'-phosphate from pyridoxamine 5'-phosphate
Step 1 of 1: Pyridoxine/pyridoxamine 5'-phosphate oxidase, gene pdxH (Ecok1_15290), UniProt A1ABI3, EC 1.4.3.5
  pyridoxamine 5'-phosphate + O2 + H2O = pyridoxal 5'-phosphate + H2O2 + NH4(+) [RHEA:15817]
  pyridoxine 5'-phosphate + O2 = pyridoxal 5'-phosphate + H2O2 [RHEA:15149]
  Cofactors: FMN
  Function: Catalyzes the oxidation of either pyridoxine 5'-phosphate (PNP) or pyridoxamine 5'-phosphate (PMP) into pyridoxal 5'-phosphate (PLP).
  Evidence for the pathway: by sequence model

Sub-pathway: pyridoxine 5'-phosphate from pyridoxine
Step 1 of 1: Pyridoxine/pyridoxal/pyridoxamine kinase, gene pdxK (Ecok1_23310), UniProt A1ADT5, EC 2.7.1.35
  pyridoxal + ATP = pyridoxal 5'-phosphate + ADP + H(+) [RHEA:10224]
  pyridoxine + ATP = pyridoxine 5'-phosphate + ADP + H(+) [RHEA:25108]
  pyridoxamine + ATP = pyridoxamine 5'-phosphate + ADP + H(+) [RHEA:25104]
  Cofactors: Mg(2+)
  Evidence for the pathway: by sequence model

Sub-pathway: pyridoxal 5'-phosphate from pyridoxine 5'-phosphate
Step 1 of 1: Pyridoxine/pyridoxamine 5'-phosphate oxidase, gene pdxH (Ecok1_15290), UniProt A1ABI3, EC 1.4.3.5
  pyridoxamine 5'-phosphate + O2 + H2O = pyridoxal 5'-phosphate + H2O2 + NH4(+) [RHEA:15817]
  pyridoxine 5'-phosphate + O2 = pyridoxal 5'-phosphate + H2O2 [RHEA:15149]
  Cofactors: FMN
  Function: Catalyzes the oxidation of either pyridoxine 5'-phosphate (PNP) or pyridoxamine 5'-phosphate (PMP) into pyridoxal 5'-phosphate (PLP).
  Evidence for the pathway: by sequence model

Pathway: pyridoxal 5'-phosphate salvage (cofactor metabolism) in Escherichia coli O1:K1 / APEC.
